Possible Homo sapiens genes, matched automatically to the figure's text: IDE, APP, TTR

Caption: Schematic representation of Aβ production and removal from the brain. The proteolytic processing of the large, transmembrane, APP occurs in two distinct amyloidogenic and non-amyloidogenic pathways. The amyloidogenic pathway involves the sequential cleavage of APP by an aspartic proteinase, β-secretase, which releases a soluble ectodomain (sAPPβ) and the C-terminal fragment CTF99. This, in turn, is cleaved by another aspartic proteinase, γ-secretase, generating the transcriptional regulator APP intracellular domain (AICD), and releasing the 39-42 amino acid amyloid-β peptide (Aβ). Due to its very high ability for aggregation, Aβ forms dimers, trimers and higher level oligomers which are toxic to cells and cause neuronal death. Formation of amyloid plaques from Aβ aggregates in complex with other proteins is a hallmark of AD but is considered as a scavenging process. In the non-amyloidogenic pathway APP molecules are cleaved at the α-secretase site within the Aβ-domain releasing a soluble ectodomain sAPPα and the C-terminal fragment CTF83. Proteolytic cleavage of CTF83 by γ-secretase releases AICD and p3 fragment whose functions are still unknown. The AICD fragment produced in the amyloidogenic pathway binds to a stabilizing factor Fe65 and in a complex with other factors (the histone acetyl transferase, Tip60, and a Mediator complex subunit Med12) can act as a transcription enhancer regulating expression of a variety of genes, including the Aβ-degrading enzyme neprilysin and clearance protein transthyretin (TTR). This process was found to be specific to the neuronal APP695 isoform. AICD produced in the non-amyloidogenic pathway and from other APP isoforms (APP751 and APP770) is most likely degraded (by some intracellular proteases, e.g., insulin-degrading enzyme and caspases). Soluble APP ectodomains, sAPPα and sAPPβ, have been shown to have neuroprotective properties.
Paper: Amyloid-clearing proteins and their epigenetic regulation as a therapeutic target in Alzheimer’s disease. Natalia N. Nalivaeva, et al. Front Aging Neurosci. 2014;6:235. PMC4166351, F1
Pathway figure: AB production and removal from the brain
